Alanine (cpd01003) in ModelSEED biochemistry

formula C3H7NO2, charge 0, mass 89.0; SMILES CC([NH3+])C(=O)[O-]; InChIKey QNAYBMKLOCPYGJ-UHFFFAOYSA-N

Synonyms: 2-Aminopropanoic acid; 2-Aminopropionic acid

KEGG C01401

Formed in:
- Pyridoxol => 2-Oxobutyrate + Glycolaldehyde + Alanine (rxn11664)
- Pyruvate + Valine <=> 3-Methyl-2-oxobutanoate + Alanine (rxn33939, EC 2.6.1.66)
- Pyruvate + L-Glutamate <=> 2-Oxoglutarate + Alanine (rxn33940, EC 2.6.1.2)
- H2O [inside] + ATP [inside] + Alanine [inside] => ADP [inside] + Phosphate [inside] + H+ [outside] + Alanine [outside] (rxn34106)
- ADP [inside] + Alanine [inside] => ATP [inside] + Alanine [outside] (rxn34107)
Consumed in:
- NH3 + Alanine => 2 H2O + H+ + alpha-Aminopropiononitrile (rxn02525, EC 3.5.5.1)
- Glyoxalate + Alanine <=> Pyruvate + Glycine (rxn33941, EC 2.6.1.44)